Regulon: RbsR regulon
Organism: Vibrio splendidus LGP32
Source: RegPrecise 3
Regulator type: Transcription factor
Regulation mode: repressor
Size: 6 genes in 1 operons
Method: comparative genomics reconstruction; positions are relative to the first gene's start codon
Biological process: Ribose utilization
Effector: Ribose
Regulator family: LacI
Regulator locus tag: VS_II0945
Regulog: RbsR - Vibrionales

Regulated operons:
- rbsD-rbsA-rbsC-rbsB-rbsK-rbsR. Sites: CCATCGAAACGTTTCGATGA at -104 (score 7); CTATCGAAACGTTTCGATGG at -26 (score 6.6). Genes: rbsD (VS_II0940): D-ribose pyranase (D-ribose mutarotase) (EC 5.5.1.n1); rbsA (VS_II0941): Ribose ABC transport system, ATP-binding protein RbsA (TC 3.A.1.2.1); rbsC (VS_II0942): Ribose ABC transport system, permease protein RbsC (TC 3.A.1.2.1); rbsB (VS_II0943): Ribose ABC transport system, periplasmic ribose-binding protein RbsB (TC 3.A.1.2.1); rbsK (VS_II0944): Ribokinase (EC 2.7.1.15); rbsR (VS_II0945): Transcriptional repressor of ribose utilization, LacI family.
